Relations of Homo sapiens TENT2 in Comparative Toxicogenomics Database, through Pathway Commons
Gene-to-gene relations here were derived automatically, often by joining two papers through a shared chemical. They need not mean that one gene acts on the other.

TENT2 has its expression controlled by NOG [PMID 27188386].
TENT2 is affected by (-)-demecolcine [PMID 23649840]; Arsenic Trioxide [PMID 20458559]; FR900359 [PMID 37730182]; Vincristine [PMID 23649840]; aflatoxin B1 [PMID 27153756]; benzo[a]pyrene diol epoxide I [PMID 19150397]; copper(II) sulfate [PMID 19549813]; dorsomorphin [PMID 27188386]; hydrogen peroxide [PMID 23410634]; menadione [PMID 23410634]; paracetamol [PMID 21420995]; sodium arsenite [PMID 25493608, 28589171, 29319823]; tert-butyl hydroperoxide [PMID 23410634]; trichostatin A [PMID 26272509, 27188386]; valproic acid [PMID 23179753].